Organism: Fusarium fujikuroi IMI 58289
Core enzymes: HR-PKS

Genes, in cluster order
- FUB1 (FFUJ_02105; XP_023427265.1): polyketide synthase FUB1
- FUB2 (FFUJ_02106; XP_023427266.1): hypothetical protein FUB2
- FUB3 (FFUJ_02107; XP_023428755.1): aspartate kinase FUB3
- FUB4 (FFUJ_02108; XP_023427267.1): hydrolase FUB4
- FUB5 (FFUJ_02109; XP_023427268.1): homoserine O-acetyltransferase FUB5
- FFUJ_02110 (XP_023427269.1): ankyrin repeat protein FFUJ_02110
- FFUJ_02111 (XP_023427270.1): hypothetical protein FFUJ_02111
- FFUJ_02112 (XP_023427271.1): medium-chain dehydrogenase/reductase FFUJ_02112
- FUB6 (FFUJ_02113; XP_023427272.1): medium-chain dehydrogenase/reductase FUB6
- FUB7 (FFUJ_02114; XP_023427273.1): PLP-containing enzyme FUB7
- FUB8 (FFUJ_02115; XP_023427274.1): NRPS-like carboxylic acid reductase FUB8
- FUB9 (FFUJ_02116; XP_023427275.1): FMN-dependent dehydrogenase FUB9
- FUB10 (FFUJ_02117; XP_023427276.1): transcription factor FUB10
- FUB11 (FFUJ_02118; XP_023428756.1): major facilitator superfamily transporter FUB11
- FUB12 (FFUJ_02119; XP_023427277.1): transcription factor FUB12

References: PMID 26662839, doi:10.1111/1462-2920.13150

The cluster makes fusaric acid (FunBGCs FBGC00310).